Candidate Homo sapiens genes, from OCR of the figure and alias matching: PTEN, EGF, KIT, PDK1

Caption: The PTEN-PI3K-AKT pathway in oocytes regulates primordial follicle activation. Mouse models were used to investigate the regulation of primordial follicle dormancy. The FOXO3 gene in primordial oocytes serves as a break to prevent the initiation of follicle growth. Activation of upstream RTKs by their cognate ligands (kit ligand, IGF-1, EGF, platelet-derived growth factor [PDGF], VEGF, etc) stimulates the autophosphorylation of intracellular regions of these receptors. Activated receptors then stimulate PI3K activity, leading to increases in PIP3 levels and AKT stimulation. Activated AKT then migrates to the cell nucleus and suppresses FOXO3 actions to promote primordial follicle growth. The PTEN gene encodes an enzyme that converts PIP3 to PIP2, thus damping the actions of PI3K. Oocyte-specific deletion of the PTEN gene leads to global activation of primordial follicles () whereas treatment with PTEN inhibitors, bpV(hopic) [(5-hydroxy-2-pyridinecarboxylato-kN1, kO2)oxodiperoxy-vanadate (2-), dipotassium], promotes primordial follicle activation (). Although the exact ligand-receptor pairs responsible for the activation of primordial follicles during physiological conditions are unknown, treatment of ovaries with a cell membrane-permeable peptide (740Y-P, designed based on the phosphorylated intracellular region of the PDGF receptor) stimulates AKT signaling and promotes the activation of primordial follicles ().
Paper: Intraovarian Control of Early Folliculogenesis. Aaron J. W. Hsueh, et al. Endocr Rev. 2015 Feb;36(1):1-24. PMC4309737, F4
Pathway figure: PTEN-PI3K-AKT pathway in oocytes regulates primordial follicle activation
